Reaction: NADP(+) (MNXM5) + (R)-3-hydroxy-cis-palm-9-eoyl-[acyl-carrier protein] (MNXM6556) = 3-oxo-cis-palm-9-eoyl-[acyl-carrier protein] (MNXM6839) + NADPH (MNXM738702)
Not balanced or not checked.
Compounds:
- NADP(+) (MNXM5; chebi:58349), C21H25N7O17P3, charge -3, SMILES NC(=O)C1=CC=C[N+]([C@@H]2O[C@H](COP(=O)([O-])OP(=O)([O-])OC[C@H]3O[C@@H](N4C=NC5=C4N=CN=C5N)[C@H](OP(=O)([O-])[O-])[C@@H]3O)[C@@H](O)[C@H]2O)=C1
- (R)-3-hydroxy-cis-palm-9-eoyl-[acyl-carrier protein] (MNXM6556; biggM:3hcpalm9eACP), C27H49N2O9PS*, charge -1, SMILES [*]OP(=O)([O-])OCC(C)(C)C(O)C(=O)NCCC(=O)NCCSC(=O)CC(O)CCCCCC=CCCCCCC
- 3-oxo-cis-palm-9-eoyl-[acyl-carrier protein] (MNXM6839; biggM:3ocpalm9eACP), C27H47N2O9PS*, charge -1, SMILES [*]OP(=O)([O-])OCC(C)(C)C(O)C(=O)NCCC(=O)NCCSC(=O)CC(=O)CCCCCCCCCCCC=C
- NADPH (MNXM738702; chebi:57783), C21H26N7O17P3, charge -4, SMILES NC(=O)C1=CN([C@@H]2O[C@H](COP(=O)([O-])OP(=O)([O-])OC[C@H]3O[C@@H](N4C=NC5=C4N=CN=C5N)[C@H](OP(=O)([O-])[O-])[C@@H]3O)[C@@H](O)[C@H]2O)C=CC1

The same reaction in each source database:
- BiGG: (R)-3-hydroxy-cis-palm-9-eoyl-[acyl-carrier protein] + Nicotinamide adenine dinucleotide phosphate = 3-oxo-cis-palm-9-eoyl-[acyl-carrier protein] + H+ + Nicotinamide adenine dinucleotide phosphate - reduced
- ModelSEED: NADPH + H+ + 3-oxo-cis-palm-9-eoyl-[acyl-carrier protein] = NADP + (R)-3-hydroxy-cis-palm-9-eoyl-[acyl-carrier protein]

Names: 3-oxoacyl-[acyl-carrier-protein] reductase (n-C16:1); 3OAR161; 3-oxoacyl-[acyl-carrier-protein] reductase
EC numbers: 1.1.1.100 (3-oxoacyl-[acyl-carrier-protein] reductase)
Source identifiers: BiGG 3OAR161, ModelSEED rxn07991
MetaNetX MNXR94947
